EGT2 (SGD:S000005271)
GO-CAM causal activity model. Organism: Saccharomyces cerevisiae S288C.

Annotated activities:
- EGT2 has cellulase activity [PMID 11046133]
- EGT2 acts in septum digestion after cytokinesis [PMID 8668141]
Other statements:
- EGT2 (located in cell septum) [PMID 15452134]
- EGT2 (located in cellular bud) [PMID 13679573]
- EGT2 (located in fungal-type cell wall) [PMID 10383953]
- EGT2 (located in fungal-type vacuole) [PMID 26928762]